The mechanisms of action of TTFields
Tumour treating fields therapy for glioblastoma: current advances and future directions. Ola Rominiyi, et al. Br J Cancer. 2021 Feb 16;124(4):697-709. PMC7884384, F3

Low-intensity, intermediate-frequency, alternating electrical fields exert biophysical forces on a variety of charged and polarisable molecules to elicit a spectrum of biological effects. A Antimitotic effects: during metaphase, the electric fields are uniform, causing dipolar molecules, such as tubulin, to align with the field. TTFields therefore interfere with tubulin polymerisation and depolymerisation during metaphase. At anaphase, TTFields prevent localisation of septin proteins to the mitotic spindle and inhibit assembly of the septin complex into a ring structure at the cleavage furrow. During cytokinesis, the electric fields are non-uniform, with the fields converging on the cleavage furrow, where the field intensity is the highest. As a result, strong dielectric force is applied on polarisable objects, pushing them towards the high-intensity region. Together, these effects result in abnormal chromosome segregation and/or cell death. B DNA repair. TTFields have been shown to downregulate BRCA and Fanconi anaemia (FA) pathway genes, which have been associated with increased replication stress and increased double-strand break (DSB) formation. Additionally, homologous recombination repair (HRR) is impaired by TTFields, resulting in reduced efficiency of DSB repair. C Autophagy. TTFields have been suggested to prevent the inhibitory effects of the PI3K/Akt/mTORC1 signalling pathway on autophagy, resulting in increased activation of autophagy with TTFields therapy. Further studies are needed to ascertain whether autophagy is activated as a cell survival or cell death signal in response to TTFields. D Antitumour immunity. TTFields stimulates macrophages (Mø) to secrete reactive oxygen species (ROS), nitric oxide (NO) and proinflammatory cytokines such as interleukin (IL)-1β, tumour necrosis factor (TNF)-α and IL-6. Additionally, TTFields promote immunogenic cell death via dendritic cell (DC) recruitment and maturation (mat), ultimately leading to an increase in the accumulation of CD4 + and CD8 + T cells at the tumour site. The combination of TTFields with anti-PD-1 therapy might enhance PD-L1 expression in infiltrating DCs and macrophages to further enhance antitumour immunity. E Anti-migratory. TTFields reduce the capacity of cancer cells for migration and invasion through nuclear factor (NF)-κB-, mitogen-activated protein kinase (MAPK)- and phosphatidylinositol 3-kinase (PI3K)/Akt-dependent mechanisms. F Cell membrane permeability. TTFields increase cell membrane permeability by increasing the number and size of holes in the cell membrane, thereby potentially enhancing sensitivity to chemotherapeutic drugs.

Candidate Mus musculus genes, from OCR of the figure and alias matching: Ar, te, Poli
